In silico identification of microRNAs predicted to regulate N-myristoyltransferase and Methionine Aminopeptidase 2 functions in cancer and infectious diseases
In silico identification of microRNAs predicted to regulate N-myristoyltransferase and Methionine Aminopeptidase 2 functions in cancer and infectious diseases. Ranjit Chauhan, et al. PLoS One. 2018;13(3):e0194612. PMC5868815, F3

The figure illustrates ErbB signaling pathway that contain genes that are targeted by miRNAs which regulate NMT gene. (EGF, epidermal growth factor; TGF, transforming growth factor; BTC, betacellulin; HB-EGF, heparin-binding epidermal growth factor (EGF)-like growth factor; EREG, epiregulin; NRG1, neuregulin-1; NRG2, neuregulin-2; NRG3, neuregulin-3; NRG4, neuregulin-4; PLCγ, phospholipase C type gamma; CAMK2B, calcium/calmodulin dependent protein kinase; PRKCB, Protein kinase C-beta; STAT5, Signal transducer and activator of transcription 5; src, Rous sarcoma virus gene; CRK, C T10 regulator of a tyrosine kinase; NCL, NCK Adaptor Protein 2; PTK2, PTK2 protein tyrosine kinase 2; ABL2, V-Abl Abelson Murine Leukemia Viral Oncogene Homolog 2; PAK2, P21 (RAC1) Activated Kinase 2; MAP2K4, Mitogen-Activated Protein Kinase Kinase 4; MAPK10, Mitogen-Activated Protein Kinase 10; SOS1, SOS Ras/Rac Guanine Nucleotide Exchange Factor 1; Grb2, Growth Factor Receptor Bound Protein 2; SHC4, Src Homology 2 Domain-Containing-Transforming Protein C4; PIK3C4, Phosphatidylinositol-4,5-Bisphosphate 3-Kinase Catalytic Subunit; AKT3, KT Serine/Threonine Kinase 3; mTOR, Mechanistic Target Of Rapamycin Kinase; BCL2, BCL2 Associated Agonist Of Cell Death; GSK3B, Glycogen Synthase Kinase 3 Beta; CDKN1A, Cyclin Dependent Kinase Inhibitor 1A; EIF4EBP1, Eukaryotic Translation Initiation Factor 4E Binding Protein 1; BRAF, B-Raf Proto-Oncogene, Serine/Threonine Kinase; RPS6KB1, Ribosomal Protein S6 Kinase B1; KRAS, KRAS Proto-Oncogene, GTPase; JUN, Jun Proto-Oncogene, AP-1 Transcription Factor Subunit; ELK, ETS Transcription Factor; Myc, MYC Proto-Oncogene, BHLH Transcription Factor; ER, endoplasmic reticulum. DNA, deoxyribonucleic acid).

Possible Homo sapiens genes, matched automatically to the figure's text: PRKCB, EGF, AR, SRC, PTK2, EREG, CRK, ABL2, JUN, NCK2, PAK2, MAP2K4, MAPK10, KRAS, MYC, SHC4, SOS1, BRAF, GRB2, NRG1, NRG2, GAB1, MTOR, NRG3, NRG4, BAD, PI3, GSK3B, CDKN1A, CBL, BTC, PIK3CA
